MNXR138513: LPS heptose kinase II LPS core synthesis

Reaction: R1 inner core oligosaccharide lipid A E coli (MNXM149181) + ADP (MNXM40333) = ATP (MNXM3) + inner core oligosaccharide-lipid A (MNXM56168)
Not balanced or not checked.
Compounds:
- R1 inner core oligosaccharide lipid A E coli (MNXM149181; biggM:icolipaAR1)
- ADP (MNXM40333; chebi:456216), C10H12N5O10P2, charge -3, SMILES NC1=NC=NC2=C1N=CN2[C@@H]1O[C@H](COP(=O)([O-])OP(=O)([O-])[O-])[C@@H](O)[C@H]1O
- ATP (MNXM3; chebi:30616), C10H12N5O13P3, charge -4, SMILES NC1=NC=NC2=C1N=CN2[C@@H]1O[C@H](COP(=O)([O-])OP(=O)([O-])OP(=O)([O-])[O-])[C@@H](O)[C@H]1O
- inner core oligosaccharide-lipid A (MNXM56168; metacycM:CPD0-2238), C131H231N2O60P3, charge -8, SMILES CCCCCCCCCCCCCC(=O)O[C@H](CCCCCCCCCCC)CC(=O)O[C@@H]1[C@@H](NC(=O)C[C@@H](CCCCCCCCCCC)OC(=O)CCCCCCCCCCC)[C@H](OC[C@H]2O[C@H](OP(=O)([O-])[O-])[C@H](NC(=O)C[C@H](O)CCCCCCCCCCC)[C@@H](OC(=O)C[C@H](O)CCCCCCCCCCC)[C@@H]2O)O[C@H](CO[C@]2(C(=O)[O-])C[C@@H](O[C@]3(C(=O)[O-])C[C@@H](O)[C@@H](O)[C@@H]([C@H](O)CO)O3)[C@@H](O[C@H]3O[C@H]([C@@H](O)CO)[C@@H](O)[C@H](O[C@@H]4O[C@H]([C@H](O)CO[C@H]5O[C@H]([C@@H](O)CO)[C@@H](O)[C@H](O)[C@@H]5O)[C@@H](OP(=O)([O-])[O-])[C@H](O)[C@@H]4O)[C@@H]3O)[C@@H]([C@H](O)CO)O2)[C@H]1OP(=O)([O-])[O-]

The same reaction in each source database:
- BiGG HEPKA2 (LPS heptose kinase II LPS core synthesis): ADP C10H12N5O10P2 + H+ + R1 inner core oligosaccharide lipid A  E coli  C131H210N2O63P4 = ATP C10H12N5O13P3 + Heptosyl-phospho-heptosyl-heptosyl-kdo2-lipidA
